MNXR146970: S-Acylglutathione hydrolase

Reaction: an S-acylglutathione (MNXM4816) + H2O (WATER) = glutathione (MNXM490899) + Carboxylic acid (MNXM739620)
Not balanced or not checked.
Compounds:
- an S-acylglutathione (MNXM4816; chebi:60058), C11H15N3O7S*, charge -1, SMILES [*]C(=O)SC[C@H](NC(=O)CC[C@H]([NH3+])C(=O)[O-])C(=O)NCC(=O)[O-]
- H2O (WATER; mnx:WATER), H2O, charge 0, SMILES [H]O[H]
- glutathione (MNXM490899; chebi:57925), C10H16N3O6S, charge -1, SMILES [NH3+][C@@H](CCC(=O)N[C@@H](CS)C(=O)NCC(=O)[O-])C(=O)[O-]
- Carboxylic acid (MNXM739620; seedM:cpd00049), CHO2*, charge 0, SMILES [*]C(=O)O[H]
EC numbers: 3.1.2.7 (glutathione thiolesterase)

The same reaction in each source database:
- ModelSEED rxn05858 (S-Acylglutathione hydrolase; R00547): H2O + S-Acylglutathione = GSH + Carboxylic acid + H+
